L-2-Amino-acetoacetate (cpd02211) in ModelSEED biochemistry

formula C4H7NO3, charge 0, mass 117.0; SMILES CC(=O)[C@H]([NH3+])C(=O)[O-]; InChIKey SAUCHDKDCUROAO-VKHMYHEASA-N

Synonyms: (2S)-2-amino-3-oxobutanoate; (2S)-2-ammonio-3-oxobutanoate; (2S)-2-azaniumyl-3-oxobutanoate; (S)-2-Amino-3-oxobutanoic acid; 2-amino-3-ketobutyrate; 2-amino-3-oxobutanoate; 2-amino-3-oxobutyrate; 2-amino-acetoacetate

KEGG C03508; MetaCyc AMINO-OXOBUT; ChEBI 78948; BiGG 2aobut

Formed in:
- Acetyl-CoA + Glycine <=> CoA + L-2-Amino-acetoacetate (rxn00274, EC 2.3.1.29)
- NAD + L-Threonine <=> NADH + H+ + L-2-Amino-acetoacetate (rxn01068, EC 1.1.1.103)
- NADP + L-Allothreonine <=> NADPH + H+ + L-2-Amino-acetoacetate (rxn08172)
Consumed in:
- H+ + L-2-Amino-acetoacetate => CO2 + Aminoacetone (rxn02666)